# Tg
Organism: Rattus norvegicus
Protein name: Thyroglobulin

Receptors in cell-cell communication lists:
1. Asgr1 (Asialoglycoprotein receptor 1): listed by ConnectomeDB2025; inferred from the human pair; PMID 12477859
2. Lrp2 (Low-density lipoprotein receptor-related protein 2): listed by ConnectomeDB2025; PMID 9492085